RHEA:62332: ADP + ATP = adenosine 3'-diphosphate,5'-diphosphate + AMP

Left side:
- ADP [ADP(3−)]: CHEBI:456216; formula C10H12N5O10P2, charge -3; SMILES Nc1ncnc2c1ncn2[C@@H]1O[C@H](COP(=O)([O-])OP(=O)([O-])[O-])[C@@H](O)[C@H]1O
- ATP [ATP(4−)]: CHEBI:30616; formula C10H12N5O13P3, charge -4; SMILES Nc1ncnc2c1ncn2[C@@H]1O[C@H](COP(=O)([O-])OP(=O)([O-])OP(=O)([O-])[O-])[C@@H](O)[C@H]1O
Right side:
- adenosine 3'-diphosphate,5'-diphosphate [adenosine 3'-diphosphate,5'-diphosphate(5−)]: CHEBI:145676; formula C10H12N5O16P4, charge -5; SMILES Nc1ncnc2c1ncn2[C@@H]1O[C@H](COP(=O)([O-])OP(=O)([O-])O)[C@@H](OP(=O)([O-])OP(=O)([O-])[O-])[C@H]1O
- AMP [adenosine 5'-monophosphate(2−)]: CHEBI:456215; formula C10H12N5O7P, charge -2; SMILES Nc1ncnc2c1ncn2[C@@H]1O[C@H](COP(=O)([O-])[O-])[C@@H](O)[C@H]1O
Reaction SMILES (left to right): NC1=NC=NC2=C1N=CN2[C@@H]1O[C@H](COP(=O)([O-])OP(=O)([O-])[O-])[C@@H](O)[C@H]1O.NC1=NC=NC2=C1N=CN2[C@@H]1O[C@H](COP(=O)([O-])OP(=O)([O-])OP(=O)([O-])[O-])[C@@H](O)[C@H]1O>>NC1=NC=NC2=C1N=CN2[C@@H]1O[C@H](COP(=O)([O-])OP(=O)([O-])O)[C@@H](OP(=O)([O-])OP(=O)([O-])[O-])[C@H]1O.NC1=NC=NC2=C1N=CN2[C@@H]1O[C@H](COP(=O)([O-])[O-])[C@@H](O)[C@H]1O
Status: approved, chemically balanced.

Enzymes curated in Swiss-Prot (1 proteins, 1 organisms):
- Pseudomonas aeruginosa (strain UCBPP-PA14): tas1, (p)ppApp synthetase toxin Tas1 (A0A0H2ZJS4; experimental; PMID:31695193)

Literature: PMID:31695193
